Curated chemical-gene interactions, Comparative Toxicogenomics Database
Organism: Cyprinus carpio

Effects on cell and tissue processes:
- the compound inhibits the reaction [[cyanoginosin LR results in increased abundance of Reactive Oxygen Species] which results in decreased microtubule cytoskeleton organization], in Liver, Hepatocytes (PMID 24376844)

Compound: Acetylcysteine (MeSH D000111)
